Reaction: a tetrahydrofolate (MNXM13027) + L-serine (MNXM737787) = a 5,10-methylenetetrahydrofolate (MNXM162297) + glycine (MNXM29) + H2O (WATER)
Not balanced or not checked.
Compounds:
- a tetrahydrofolate (MNXM13027; metacycM:THF-GLU-N), C19H21N7O5*, charge -1, SMILES [*]C(=O)CC[C@H](NC(=O)C1=CC=C(NC[C@H]2CNC3=C(N2)C(=O)NC(N)=N3)C=C1)C(=O)[O-]
- L-serine (MNXM737787; chebi:33384), C3H7NO3, charge 0, SMILES [NH3+][C@@H](CO)C(=O)[O-]
- a 5,10-methylenetetrahydrofolate (MNXM162297; metacycM:METHYLENE-THF-GLU-N), C20H21N7O5*, charge -1, SMILES [*]C(=O)CC[C@H](NC(=O)C1=CC=C(N2C[C@H]3CNC4=C(C(=O)NC(N)=N4)N3C2)C=C1)C(=O)[O-]
- glycine (MNXM29; chebi:57305), C2H5NO2, charge 0, SMILES [NH3+]CC(=O)[O-]
- H2O (WATER; mnx:WATER), H2O, charge 0, SMILES [H]O[H]

The same reaction in each source database:
- MetaCyc: L-serine + a tetrahydrofolate <=> glycine + a 5,10-methylenetetrahydrofolate + H2O

Names: glycine hydroxymethyltransferase
EC numbers: 2.1.2.1 (glycine hydroxymethyltransferase)
Source identifiers: MetaCyc GLYOHMETRANS-RXN
MetaNetX MNXR115952
